Pathway figure: Suppression of BCR signaling is detrimental to growth and sensitizes B-ALL to dex
Paper: Suppression of B-cell development genes is key to glucocorticoid efficacy in treatment of acute lymphoblastic leukemia. Karina A. Kruth, et al. Blood. 2017 Jun 1;129(22):3000-3008. PMC5454339, F3
Possible Homo sapiens genes, matched automatically to the figure's text: IL7R, PIK3R2, SYK, CSK, BTK, RRAS, NRAS, AKT2, MTOR, MAP2K2, MAPK14, MAPK1, MEF2C, TCF3

Caption: Suppression of BCR signaling is detrimental to growth and sensitizes B-ALL to dex. The effects of gene knockdown on growth (A) and dex sensitivity (B) are overlaid on components of the BCR pathway. Genes are present when included in the screen, and shaded when the effect of knockdown is significant (Mann-Whitney, P ≤ .05). Dashed lines indicate repression of PIK3CD and IL7R expression by dex (diagrams based on Ingenuity pathways, and other literature,).
